LCK
Type: protein
Organism: Homo sapiens
Identifier: P06239
Protein name: Tyrosine-protein kinase Lck

Targets:
LCK up-regulates MAPK1 (indirect). PMID 17998336
LCK up-regulates NOTCH1 by binding. PMID 14583609
LCK up-regulates the activity of ZAP70 by binding; target modified by phosphorylation:Tyr319. PMID 10318843, PMID 8798643
LCK up-regulates the activity of ACP1 by phosphorylation at Tyr133, Tyr132. PMID 9038134
LCK up-regulates ADAM15 by phosphorylation at Tyr715, Tyr735. PMID 11741929
LCK up-regulates CD247 by phosphorylation. PMID 8626561
LCK up-regulates CD28 by phosphorylation at Tyr191. PMID 22936936, PMID 8992971
LCK up-regulates the activity of CD3 (complex) by phosphorylation. PMID 8626561
LCK up-regulates CD33 by phosphorylation at Tyr340. PMID 10887109
LCK up-regulates the activity of CD3D by phosphorylation. PMID 2470098
LCK up-regulates the activity of CD3E by phosphorylation at Tyr199, Tyr188. PMID 11855827, PMID 2470098
LCK up-regulates the activity of CD3G by phosphorylation. PMID 2470098
LCK up-regulates the activity of CD5 by phosphorylation at Tyr487, Tyr453. PMID 11298344
LCK stabilizes CTLA4 by phosphorylation at Tyr201. PMID 9973379
LCK up-regulates the activity of DAPP1 by phosphorylation at Tyr139. PMID 10880360
LCK up-regulates the activity of DEF6 by phosphorylation at Tyr133, Tyr210, Tyr144. PMID 18976935, PMID 12923183
LCK up-regulates the activity of DOK1 by phosphorylation. PMID 10799545
LCK up-regulates ERK1/2 (protein family) by phosphorylation. PMID 17998336
LCK up-regulates ESR1 by phosphorylation at Tyr537. PMID 10571988, PMID 9500442
LCK up-regulates Gbeta (protein family) by phosphorylation. PMID 17998336
LCK up-regulates ITK by phosphorylation at Tyr512. PMID 9312162
LCK up-regulates LAT by phosphorylation at Tyr200, Tyr220. PMID 16938345
LCK up-regulates the activity of LAX1 by phosphorylation at Tyr193, Tyr294, Tyr373, Tyr268. PMID 12359715
LCK up-regulates the activity of LCK by phosphorylation at Tyr394. PMID 2250907
LCK up-regulates the activity of MAPK14 by phosphorylation at Tyr323. PMID 15735648
LCK up-regulates MAPK3 by phosphorylation at Tyr204. PMID 17998336
LCK up-regulates MED28 by phosphorylation at Tyr64. PMID 16899217
LCK up-regulates the activity of MUC1 by phosphorylation at Tyr1229. PMID 14766232
LCK up-regulates the activity of PECAM1 by phosphorylation at Tyr713. PMID 9624175
LCK up-regulates PLCG2 by phosphorylation at Tyr759, Tyr753. PMID 12181444
LCK up-regulates the activity of PRKCD by phosphorylation at Tyr313, Tyr514, Tyr334. PMID 11381116
LCK up-regulates PTEN by phosphorylation at Tyr315. PMID 11948419
LCK up-regulates the activity of PTEN by phosphorylation at Tyr315, Tyr240. PMID 11948419
LCK up-regulates PTPN6 by phosphorylation at Tyr564. PMID 8114715
LCK up-regulates the activity of PTPN6 by phosphorylation at Tyr536. PMID 8114715
LCK up-regulates SH2B3 by phosphorylation at Tyr273. PMID 9169414
LCK up-regulates the activity of SH2D2A by phosphorylation at Tyr290, Tyr280, Tyr305. PMID 18541536
LCK up-regulates the activity of SHC1 by phosphorylation at Tyr427. PMID 9710204
LCK up-regulates SIGLEC10 by phosphorylation at Tyr667, Tyr597. PMID 11733002
LCK up-regulates the activity of SSBP3 by phosphorylation at Tyr23, Tyr25. PMID 18080319
LCK up-regulates the activity of STAT3 by phosphorylation. PMID 10617281
LCK up-regulates the activity of STAT5B by phosphorylation. PMID 16446405
LCK up-regulates the activity of TCR (complex) by phosphorylation. PMID 2470098
LCK up-regulates the activity of ZAP70 by phosphorylation at Tyr319, Tyr493, Tyr492, Tyr474. PMID 10202147, PMID 8756661, PMID 7961936, PMID 7642520, PMID 10037717, PMID 9685404
LCK down-regulates the activity of CCDC50 by phosphorylation at Tyr279, Tyr304, Tyr217. PMID 19059208
LCK down-regulates the activity of CHN2 by phosphorylation at Tyr153. PMID 19201754
LCK down-regulates FOXP3 by phosphorylation at Tyr342. PMID 24155921
LCK destabilizes NFKBIA by phosphorylation at Tyr42. PMID 14534291
LCK down-regulates the activity of PI3K (complex) by phosphorylation at Tyr688. PMID 9461588
LCK down-regulates the activity of PIK3R1 by phosphorylation at Tyr688. PMID 9461588
LCK down-regulates the activity of PRDX1 by phosphorylation at Tyr194. PMID 20178744
LCK down-regulates the activity of PRDX2 by phosphorylation at Tyr193. PMID 20178744
LCK down-regulates the activity of TBK1 by phosphorylation at Tyr394, Tyr354. PMID 28618271
LCK acts, with unknown effect, on CTLA4 by phosphorylation at Tyr218. PMID 9973379
LCK acts, with unknown effect, on EZR by phosphorylation at Tyr146. PMID 12560083
LCK acts, with unknown effect, on IL2RB by phosphorylation at Tyr536, Tyr387, Tyr381, Tyr418, Tyr384. PMID 10214954
LCK acts, with unknown effect, on LCP2 by phosphorylation at Tyr423, Tyr426. PMID 8702662
LCK acts, with unknown effect, on PRKCQ by phosphorylation at Tyr90. PMID 10652356
LCK acts, with unknown effect, on SIGLEC10 by phosphorylation at Tyr691. PMID 11733002
LCK acts, with unknown effect, on VAV1 by phosphorylation at Tyr174, Tyr160, Tyr142. PMID 10669745
LCK acts, with unknown effect, on ZAP70 by phosphorylation at Tyr69, Tyr178. PMID 7961936